EC 3.5.1.78, glutathionylspermidine amidase (SABIO-RK enzyme)
Other names: gamma-L-glutamyl-L-cysteinyl-glycine:spermidine amidase; glutathionylspermidine amidohydrolase (spermidine-forming)
Class: Hydrolases > Acting on carbon-nitrogen bonds, other than peptide bonds > In linear amides

Reactions measured:
- H2O + Glutathionylspermidine <-> Reduced glutathione + Spermidine